One subsystem of Gautam2020-Metabolic network of Thermotoga sp. Strain RQ7 (BioModels BIOMD0000001092), a genome-scale metabolic model of Thermotoga sp. RQ7: 2 reactions and 6 genes.
The model assigns no subsystems; reactions are grouped by the KEGG pathway of their KEGG reaction, so a group may be only a fragment of its pathway.

reaction | equation | compartment | EC | gene rule | PMID
Phenylalanine transaminase | 2_Oxoglutarate + L-Phenylalanine ⇌ L-Glutamate + Phenylpyruvate | cytosol | 2.6.1.57, 2.6.1.5, 2.6.1.9, 2.6.1.1 | TRQ7_RS08970 or TRQ7_RS05770 or TRQ7_RS07945 or TRQ7_RS08530 | -
Acetaldehyde dehydrogenase (acetylating) | Acetaldehyde + CoA + NAD → Acetyl_CoA + H + NADH; Nicotinamide adenine dinucleotide - reduced | cytosol | 1.2.1.10 | TRQ7_RS00035 and TRQ7_RS04350 | -

Subsystem: Phenylalanine metabolism